Causal activity model. Organism: Homo sapiens.

1. protein serine/threonine kinase activity, enabled by RIPK3 [PMID 37884510]
   input: MLKL [PMID 37884510]
   occurs in: cytosol [PMID 22265413]
   part of: necroptotic signaling pathway [PMID 37884510]
   directly positively regulates (+) step 4 (MLKL wide pore channel activity) [PMID 37884510]
2. receptor ligand activity, enabled by PROS1 [PMID 7867073]
   input: TYRO3 [PMID 7867073]
   part of: cell surface receptor protein tyrosine kinase signaling pathway [PMID 7867073]
   directly positively regulates (+) step 3 (TYRO3 transmembrane receptor protein tyrosine kinase activity) [PMID 7867073]
3. transmembrane receptor protein tyrosine kinase activity, enabled by TYRO3 [PMID 31230815]
   input: MLKL [PMID 31230815]
   occurs in: plasma membrane [PMID 7511603]
   part of: positive regulation of necroptotic process [PMID 31230815]
   directly positively regulates (+) step 4 (MLKL wide pore channel activity) [PMID 31230815]
4. wide pore channel activity, enabled by MLKL [PMID 24703947]
   occurs in: plasma membrane [PMID 24703947]
   part of: execution phase of necroptosis [PMID 24703947]

Gene products: MLKL, PROS1, RIPK3, TYRO3

Model: Phosphorylation of MLKL by TYRO3 promotes necroptosis (Human).